Pathway figure: Selected differentially significant signaling pathways in M
Paper: Alteration in Tracheal Morphology and Transcriptomic Features in Calves After Infection with Mycoplasma bovis. Fan Liu, et al. Microorganisms. 2025 Feb;13(2). PMC11857948, F9
Automatic matches of the figure's words to Homo sapiens gene names (unchecked): LBP, IL7R, TLR4, CD4, IL17RB, CSF3R, OSMR, MYD88, RAC1, STAT3, PIM1, MTOR, CXCL2, CXCL1, CXCL8, MT-CO2, CCL20, MMP9, MMP3

Caption: Selected differentially significant signaling pathways in M. bovis-infected bovine trachea. Pink nodes represent significantly differentially up-regulated genes, yellow nodes represent non-significantly differentially up-regulated genes, and blue represents down-regulated genes
